A KEGG ortholog group

Reactions catalysed:
  Palmitoyl-CoA + FAD <=> trans-Hexadec-2-enoyl-CoA + FADH2 (R01279)
  Octanoyl-CoA + FAD <=> trans-Oct-2-enoyl-CoA + FADH2 (R03777)
  Lauroyl-CoA + FAD <=> 2-trans-Dodecenoyl-CoA + FADH2 (R03857)
  Tetradecanoyl-CoA + FAD <=> trans-Tetradec-2-enoyl-CoA + FADH2 (R03990)
  Hexanoyl-CoA + FAD <=> trans-Hex-2-enoyl-CoA + FADH2 (R04751)
  Decanoyl-CoA + FAD <=> trans-Dec-2-enoyl-CoA + FADH2 (R04754)

Pathways:
  Fatty acid degradation (map00071)
  Metabolic pathways (map01100)
  Fatty acid metabolism (map01212)
  PPAR signaling pathway (map03320)

Modules:
  beta-Oxidation (M00087)

Functional classification:
  Enzymes > 1. Oxidoreductases > 1.3  Acting on the CH-CH group of donors > 1.3.8  With a flavin as acceptor > 1.3.8.8  long-chain acyl-CoA dehydrogenase

This ortholog is long-chain-acyl-CoA dehydrogenase.
KEGG ortholog K00255
Symbol: ACADL
EC: 1.3.8.8

Genes in model organisms:
  Homo sapiens (human): ACADL
  Mus musculus (house mouse): Acadl
  Rattus norvegicus (rat): Acadl
  Danio rerio (zebrafish): acadl
  Mycobacterium tuberculosis H37Rv: fadE20

Cross-references:
  GO: 0004466

References:
  Ikeda Y et al. Purification and characterization of short-chain, medium-chain, and long-chain acyl-CoA dehydrogenases from rat liver mitochondria. Isolation of the holo- and apoenzymes and conversion of the apoenzyme to the holoenzyme. J Biol Chem 260:1311-25 (1985) PMID:3968063
  Matsubara Y et al. Molecular cloning and nucleotide sequence of cDNAs encoding the precursors of rat long chain acyl-coenzyme A, short chain acyl-coenzyme A, and isovaleryl-coenzyme A dehydrogenases. Sequence homology of four enzymes of the acyl-CoA dehydrogenase family. J Biol Chem 264:16321-31 (1989) PMID:2777793
